Them4 (MGI:MGI:1923028)
Organism: Mus musculus
Type: Gene Ontology causal activity model

Other statements:
- Them4 (located in mitochondrion) [high throughput direct assay: PMID 18614015]